RHEA:79343: acetaldehyde + 2 Fe(III)-[cytochrome c] + H2O = 2 Fe(II)-[cytochrome c] + acetate + 3 H(+)

Left side:
- acetaldehyde: CHEBI:15343; formula C2H4O, charge 0; SMILES CC=O
- H2O [water]: CHEBI:15377; formula H2O, charge 0; SMILES O
- 2 x Fe(III)-[cytochrome c]: GENERIC:14399; reactive part Fe(3+) (CHEBI:29034)
Right side:
- 2 x Fe(II)-[cytochrome c]: GENERIC:10350; reactive part Fe(2+) (CHEBI:29033)
- acetate: CHEBI:30089; formula C2H3O2, charge -1; SMILES CC(=O)[O-]
- 3 x H(+) [hydron]: CHEBI:15378; formula H, charge 1; SMILES [H+]
Reaction SMILES (left to right): [H]C(C)=O.[Fe+3].[Fe+3].[H]O[H]>>[Fe+2].[Fe+2].CC(=O)[O-].[H+].[H+].[H+]
Status: approved, chemically balanced.
Specific form of: an aldehyde + 2 Fe(III)-[cytochrome c] + H2O = a carboxylate + 2 Fe(II)-[cytochrome c] + 3 H(+) (RHEA:79339)

Enzymes curated in Swiss-Prot (3 proteins, 2 organisms):
- Methylorubrum extorquens (strain ATCC 14718 / DSM 1338 / JCM 2805 / NCIMB 9133 / AM1) (Methylobacterium extorquens): exaF, Lanthanide-dependent ethanol dehydrogenase (C5AXV8; physiological direction left-to-right; curator inference; PMID:27573017)
- Pseudomonas putida (strain ATCC 47054 / DSM 6125 / CFBP 8728 / NCIMB 11950 / KT2440): pedH, Quinoprotein alcohol dehydrogenase PedH (Q88JH0; physiological direction left-to-right; curator inference; PMID:28655819); pedE, Quinoprotein alcohol dehydrogenase PedE (Q88JH5; physiological direction left-to-right; curator inference; PMID:28655819)

Literature: PMID:28655819
